ANTIPORTERS_PUTATIVE_NA+/H+_ANTIPORTER_FAMILY
Arabidopsis thaliana, PlantGSEA

Antiporters ,Putative Na+/H+ antiporter family

Collection: other

Genes (28):
- CHX16 (cation/H+ exchanger 16)
- ATCHX13 (Cation/hydrogen exchanger family protein)
- CHX26 (cation/H+ exchanger 26)
- ATCHX7 (Cation/hydrogen exchanger family protein)
- CHX20 (cation/H+ exchanger 20)
- CHX6A (cation/H+ exchanger 6A)
- CHX11 (cation/H+ exchanger 11)
- CHX25 (cation/H+ exchanger 25)
- CHX17 (cation/H+ exchanger 17)
- CHX18 (cation/H+ exchanger 18)
- CHX4 (cation/H+ exchanger 4)
- CHX15 (cation/hydrogen exchanger 15)
- CHX10 (cation/H+ exchanger 10)
- NHX8 (Na+/H+ exchanger 8)
- CHX12 (cation/H+ exchanger 12)
- CHX27 (cation/H+ exchanger 27)
- CHX14 (cation/hydrogen exchanger 14)
- CHX2 (cation/H+ exchanger 2)
- SOS1 (sodium proton exchanger, putative (NHX7) (SOS1))
- CHX9 (cation/H+ exchanger 9)
- CHX21 (cation/H+ exchanger 21)
- ATCHX5 (Cation/hydrogen exchanger family protein)
- CHX23 (cation/H+ exchanger 23)
- ATCHX8 (cation/hydrogen exchanger family protein)
- ATCHX1 (Cation/hydrogen exchanger family protein)
- CHX3 (cation/H+ exchanger 3)
- CHX24 (cation/H+ exchanger 24)
- CHX19 (cation/H+ exchanger 19)
